MNXR176371: RXN-12347.c

Reaction: S-methyl-5'-thioadenosine + H(+) + Diacylglycerolhomoserines = DIACYLGLYCEROL + S-adenosyl-L-methionine
Mass and charge balanced.

The same reaction in each source database:
- ModelSEED rxn22792 (RXN-12347.c): S-Adenosyl-L-methionine + DIACYLGLYCEROL = H+ + 5-Methylthioadenosine + Diacylglycerolhomoserines
- ModelSEED rxn22793 (RXN-12347.e): S-Adenosyl-L-methionine + DIACYLGLYCEROL = H+ + 5-Methylthioadenosine + Diacylglycerolhomoserines
